Organism: Yersinia pestis bv. Antiqua (strain Angola)

Sub-pathway: D-glycero-alpha-D-manno-heptose 7-phosphate and D-glycero-beta-D-manno-heptose 7-phosphate from sedoheptulose 7-phosphate
Step 1 of 1: Phosphoheptose isomerase, gene gmhA (YpAngola_A3320), UniProt A9R2Y9, EC 5.3.1.28
  2 D-sedoheptulose 7-phosphate = D-glycero-alpha-D-manno-heptose 7-phosphate + D-glycero-beta-D-manno-heptose 7-phosphate [RHEA:27489]
  Cofactors: Zn(2+)
  Location: Cytoplasm
  Evidence for the pathway: by sequence model

Pathway: D-glycero-D-manno-heptose 7-phosphate biosynthesis (carbohydrate biosynthesis) in Yersinia pestis bv. Antiqua (strain Angola).
